MEFV: innate immunity interactions
Curated in InnateDB. Organism: Homo sapiens.

- Cleavage reaction involving MEFV and CASP1 (cleavage; CASP1 as enzyme, MEFV as enzyme target). protease assay, PMID 18577712
- Complex of 3 interactors (physical association). affinity chromatography technology, embryonic kidney cell line, PMID 16037825; anti tag coimmunoprecipitation, embryonic kidney cell line, PMID 16037825
- Complex of 3 interactors (physical interaction; MEFV dna, MEFV dna, MEFV dna). cross-linking study, embryonic kidney cell line, PMID 17964261
- MEFV physically interacts with CASP1 (physical interaction). coimmunoprecipitation, monocyte, peripheral blood, PMID 17431422; anti tag coimmunoprecipitation, kidney cell line, PMID 17431422; coimmunoprecipitation, monocyte, peripheral blood, PMID 16785446; pull down, PMID 16785446
- MEFV physically interacts with CASP5 (physical interaction). anti tag coimmunoprecipitation, kidney cell line, PMID 17431422
- MEFV physically interacts with CEBPB (physical interaction; MEFV dna). electrophoretic mobility supershift assay, epithelial cell, cervical cancer cell line, PMID 14514692
- MEFV physically interacts with NLRP1 (physical interaction). anti tag coimmunoprecipitation, kidney cell line, PMID 17431422
- MEFV physically interacts with NLRP2 (physical interaction). anti tag coimmunoprecipitation, kidney cell line, PMID 17431422
- MEFV physically interacts with NLRP3 (physical interaction). coimmunoprecipitation, monocyte, peripheral blood, PMID 17431422; anti tag coimmunoprecipitation, kidney cell line, PMID 17431422
- MEFV physically interacts with PSTPIP1 (physical interaction; MEFV dna). two hybrid, PMID 14595024; coimmunoprecipitation, monocyte, peripheral blood, PMID 14595024; anti tag coimmunoprecipitation, embryonic kidney cell line, PMID 17964261
- MEFV physically interacts with PYCARD (physical interaction). coimmunoprecipitation, monocyte, peripheral blood, PMID 17431422; two hybrid, PMID 14595024; anti tag coimmunoprecipitation, embryonic kidney cell line, PMID 17964261; two hybrid, PMID 11498534
- MEFV physically interacts with PYCARD (physical interaction; MEFV dna). coimmunoprecipitation, monocyte, peripheral blood, PMID 17431422; two hybrid, PMID 14595024; anti tag coimmunoprecipitation, embryonic kidney cell line, PMID 17964261; two hybrid, PMID 11498534
- MEFV physically interacts with RELA (physical interaction). pull down, PMID 18577712; coimmunoprecipitation, mononuclear cell, peripheral blood mononuclear cell, PMID 18577712
- MEFV physically interacts with RELA (physical interaction; MEFV dna). electrophoretic mobility supershift assay, epithelial cell, cervical cancer cell line, PMID 14514692
- MEFV physically interacts with SIVA1 (physical interaction; MEFV dna). anti tag coimmunoprecipitation, embryonic kidney cell line, PMID 18330885; two hybrid, PMID 18330885
- NFKBIA physically interacts with MEFV (physical interaction). pull down, PMID 18577712; coimmunoprecipitation, mononuclear cell, peripheral blood mononuclear cell, PMID 18577712